Complex: LPP-PPP2CA-PPP2R3A complex
Species: Homo sapiens
Database: CORUM
Functions: focal adhesion
Purification: two hybrid; coimmunoprecipitation
Reference: PMID 26945059

Subunits (3):
- LPP (LIM domain containing preferred translocation partner in lipoma): Lipoma-preferred partner
- PPP2CA (protein phosphatase 2 catalytic subunit alpha): Serine/threonine-protein phosphatase 2A catalytic subunit alpha isoform
- PPP2R3A (protein phosphatase 2 regulatory subunit B''alpha): Serine/threonine-protein phosphatase 2A regulatory subunit B'' subunit alpha
